# gamma-L-Glutamylputrescine + H2O + Oxygen <=> gamma-Glutamyl-gamma-aminobutyraldehyde + Ammonia + Hydrogen peroxide
KEGG reaction R07415

Equation
gamma-L-Glutamylputrescine + H2O + Oxygen <=> gamma-Glutamyl-gamma-aminobutyraldehyde + Ammonia + Hydrogen peroxide

Compounds
- H2O (C00001, H2O)
- Oxygen (C00007, O2)
- Ammonia (C00014, NH3)
- Hydrogen peroxide (C00027, H2O2)
- gamma-L-Glutamylputrescine (C15699, C9H19N3O3)
- gamma-Glutamyl-gamma-aminobutyraldehyde (C15700, C9H16N2O4)

Substrate-product pairs
- gamma-L-Glutamylputrescine / gamma-Glutamyl-gamma-aminobutyraldehyde (RC00062)
- Oxygen / Hydrogen peroxide (RC02755)

Pathways
- Arginine and proline metabolism (map00330)
- Metabolic pathways (map01100)

Modules
- GABA biosynthesis, prokaryotes, putrescine => GABA (M00136)

Enzymes
- (EC 1.4.3.-)

Orthologs
- gamma-glutamylputrescine oxidase (puuB, ordL, K09471): E. coli puuB

Cross-references
- RHEA: 28417
